glutamate carboxypeptidase (EC 3.4.17.11): catalytic mechanism

Glutamate carboxypeptidase (also known as carboxypeptidase G2, CPDG2, CPG2 or folate hydrolase G2) belongs to the peptidase M20A family. G2 is a periplasmic enzyme that is synthesized with a signal peptide and is a dimeric zinc-dependent exopeptidase, with two domains, a catalytic domain, which provides the ligands for the two zinc ions in the active site, and a dimerization domain. It is known to cleave the C-terminal glutamate moiety from a wide range of N-acyl groups, including peptidyl, aminoacyl, benzoyl, benzyloxycarbonyl, folyl (shown in the reference reaction), and pteroyl groups to release benzoic acid, phenol, and aniline mustards. It is used clinically to treat methotrexate toxicity by hydrolysing methotrexate to inactive and non-toxic metabolites. It is also proposed for use in antibody-directed enzyme prodrug therapy against tumor cells.
Reference protein: Carboxypeptidase G2, cpg2 (P06621) of Pseudomonas sp. (strain RS-16)
Reaction: water (CHEBI:15377) + folate(2-) (CHEBI:62501) => glutamate(2-) (CHEBI:29987) + 4-{[(2-amino-4-oxo-3,4-dihydropteridin-6-yl)methyl]amino}benzoic acid (CHEBI:37055)

Mechanism proposal 1 (rating 3 of 3): The catalytic water bridges the two divalent zinc cations and is activated by this interaction and with Glu175. Glu175 is thought to deprotonate the water, which attacks the substrate. The intermediate formed then collapses, with deprotonation of Glu175 to produce the products.
Step 1. 
References: Crystal structure of carboxypeptidase G2, a bacterial enzyme with applications in cancer therapy (PMID:9083113); doi:doi:10.1007/s00894-011-1196-z

Catalytic residues:
- His112 (His112 in PDB 1cg2 chain A, CATH 3.40.630.10): metal ligand
- Asp141 (Asp141 in PDB 1cg2 chain A, CATH 3.40.630.10): metal ligand
- Glu175 (Glu175 in PDB 1cg2 chain A, CATH 3.40.630.10): proton shuttle (general acid/base)
- Glu176 (Glu176 in PDB 1cg2 chain A, CATH 3.40.630.10): metal ligand
- Glu200 (Glu200 in PDB 1cg2 chain A, CATH 3.40.630.10): metal ligand
- His385 (His385 in PDB 1cg2 chain A, CATH 3.40.630.10): metal ligand
